MNXR164963: [histone H3]-lysine(27) N-trimethyltransferase

Reaction: a [histone H3]-L-lysine-27 (MNXM1089738) + 3 S-adenosyl-L-methionine (MNXM1363767) = a [histone H3] N6,N6,N6-trimethyl-L-lysine-27 (MNXM1089741) + 3 S-adenosyl-L-homocysteine (MNXM1102167) + 3 H(+) (MNXM1)
Mass and charge balanced.
EC numbers: 2.1.1.356 ([histone H3]-lysine(27) N-trimethyltransferase)

The same reaction in each source database:
- MetaCyc RXN-20618: 3 S-adenosyl-L-methionine + a [histone H3]-L-lysine-27 => 3 S-adenosyl-L-homocysteine + a [histone H3] N6,N6,N6-trimethyl-L-lysine-27 + 3 H+
